ADGRF4 (Homo sapiens): relations recorded in Comparative Toxicogenomics Database
Pathway Commons computed the links between genes from records about chemicals. Many just mean that two genes share a chemical or a treatment in the cited papers.

ADGRF4 has its expression controlled by TGFB1 [PMID 30165855].
ADGRF4 is affected by (-)-demecolcine [PMID 23649840]; 17beta-estradiol [PMID 30165855]; CGP 52608 [PMID 28238834]; Copper [PMID 20971185]; N-Nitrosopyrrolidine [PMID 32234424]; O-methyleugenol [PMID 32234424]; Vincristine [PMID 23649840]; aflatoxin B1 [PMID 22100608, 32234424]; aristolochic acid A [PMID 33212167]; benzo[a]pyrene [PMID 27901495, 32234424]; calcitriol [PMID 16002434]; carbamazepine [PMID 25979313]; cyclosporin A [PMID 20106945]; formaldehyde [PMID 23649840]; methyl methanesulfonate [PMID 23649840]; nickel atom [PMID 24768652]; propanal [PMID 26079696]; silicon dioxide [PMID 25895662].
ADGRF4 is in a complex with RORA.